Organism: Pseudomonas aeruginosa (strain UCBPP-PA14)

Sub-pathway: N-formimidoyl-L-glutamate from L-histidine
Step 1 of 3: Histidine ammonia-lyase, gene hutH (PA14_67320), UniProt Q02ER8, EC 4.3.1.3
  L-histidine = trans-urocanate + NH4(+) [RHEA:21232]
  Location: Cytoplasm
  Evidence for the pathway: by sequence model
Step 2 of 3: Urocanate hydratase, gene hutU (PA14_67350), UniProt Q02ER6, EC 4.2.1.49
  4-imidazolone-5-propanoate = trans-urocanate + H2O [RHEA:13101]
  Cofactors: NAD(+)
  Location: Cytoplasm
  Evidence for the pathway: by sequence model
Step 3 of 3: Imidazolonepropionase, gene hutI (PA14_67250), UniProt Q02ES4, EC 3.5.2.7
  4-imidazolone-5-propanoate + H2O = N-formimidoyl-L-glutamate [RHEA:23660]
  Cofactors: Zn(2+), Fe(3+)
  Location: Cytoplasm
  Evidence for the pathway: by sequence model

Sub-pathway: L-glutamate from N-formimidoyl-L-glutamate (hydrolase route)
Step 1 of 1: Formimidoylglutamase, gene PA14_23170, UniProt Q02PY1, EC 3.5.3.8
  N-formimidoyl-L-glutamate + H2O = formamide + L-glutamate [RHEA:22492]
  Cofactors: Mn(2+)
  Evidence for the pathway: by sequence model

Pathway: L-histidine degradation into L-glutamate (amino-acid degradation) in Pseudomonas aeruginosa (strain UCBPP-PA14).
